Reaction: 2 Fe(II)-[cytochrome c553] (MNXM1090121) + CO2 (MNXM13) = 2 Fe(III)-[cytochrome c553] (MNXM1090122) + formate (MNXM39)
Not balanced or not checked.
Compounds:
- Fe(II)-[cytochrome c553] (MNXM1090121; rheaG:10433)
- CO2 (MNXM13; chebi:16526), CO2, charge 0, SMILES O=C=O
- Fe(III)-[cytochrome c553] (MNXM1090122; rheaG:10434)
- formate (MNXM39; chebi:15740), CHO2, charge -1, SMILES [H]C(=O)[O-]

The same reaction in each source database:
- Rhea: 2 Fe(III)-[cytochrome c553] + formate = 2 Fe(II)-[cytochrome c553] + CO2 + H(+)

Names: formate dehydrogenase (cytochrome c-553)
EC numbers: 1.17.2.3 (formate dehydrogenase (cytochrome c-553))
Source identifiers: Rhea 15189
MetaNetX MNXR165711
